Operon: tseB to aspB operon
Species: Bacillus subtilis 168
Database: SubtiWiki

Genes in order:
1. tseB (BSU_22380): regulator of PBP 2A
2. aspB (BSU_22370): aspartate transaminase
